Organism: Escherichia coli K-12 MG1655
Source: RegulonDB 14.5
Location: 1699355-1702129, forward strand
Promoter sequences: the transcription start is the capital letter

Genes in order:
1. malX (b1621): PTS enzyme IIBC component MalX
2. malY (b1622): negative regulator of MalT activity/cystathionine β-lyase

Transcription units:
- malY, from promoter malYp (sigma70), start -117 from malY, sequence cgtttgtctgtgaaagatatgtcgcttgttaatgtgcaggcactgaaggacaatcgggcaAttggcgtagtacaacttaat. Weak evidence, PMID 30536863.
- malX, malY, from promoter malXp (sigma70), start -42 from malX, sequence tcgttgcgtaatgtgatttatgcctcactaaaatttgataaaacgttttatcttctcgcgCaatttactgaatccagattg; activated by CRP-cyclic-AMP; repressed by MalI. Strong evidence, PMID 1856179, 8729576.

Operon: malXY
